# TKT
Organism: Homo sapiens

Complexes listed under this subunit:
1. HT_SC_Cluster351: TKT, TKTL1, TKTL2 [Compleat]
2. TKT x2 [PDB; PDB:4kxy, PDB:8wa9, PDB:8waa, PDB:6rjb, PDB:3ooy]